MNXR148930: [cytochrome c]-methionine S-methyltransferase

Reaction: S-adenosyl-L-homocysteine + S-methyl-L-methionine residue = S-adenosyl-L-methionine + [Cytochrome c] S-methionine
Not balanced or not checked.
Compounds:
- S-adenosyl-L-homocysteine (MNXM1102167; chebi:57856), C14H20N6O5S, charge 0, SMILES NC1=NC=NC2=C1N=CN2[C@@H]1O[C@H](CSCC[C@H]([NH3+])C(=O)[O-])[C@@H](O)[C@H]1O
- S-methyl-L-methionine residue (MNXM731574; chebi:142742), C6H12NOS*2, charge 1, SMILES [*]N[C@@H](CC[S+](C)C)C([*])=O
- S-adenosyl-L-methionine (MNXM1363767; chebi:59789), C15H23N6O5S, charge 1, SMILES C[S+](CC[C@H]([NH3+])C(=O)[O-])C[C@H]1O[C@@H](N2C=NC3=C2N=CN=C3N)[C@H](O)[C@@H]1O
- [Cytochrome c] S-methionine (MNXM17003; chebi:10144), C6H10N2O2S*2, charge 0, SMILES [*]NC(=O)[C@H](CCSC)NC([*])=O
EC numbers: 2.1.1.123 ([cytochrome c]-methionine S-methyltransferase)

The same reaction in each source database:
- MetaCyc 2.1.1.123-RXN: S-adenosyl-L-methionine + a [cytochrome c]-L-methionine => S-adenosyl-L-homocysteine + a [cytochrome c]-S-methyl-methionine
